Phosphorus Metabolism

ModelSEED model template for microbial. Each reaction is followed by the functional roles that bring it into a model.

H2O + Glycerone-phosphate => Phosphate + Glycerone (rxn00743; conditional)
  requires: Alkaline phosphatase (EC 3.1.3.1)
H2O [inside] + ATP [inside] + Phosphate [outside] <=> ADP [inside] + 2 Phosphate [inside] + H+ [inside] (rxn05145; conditional)
  requires: Phosphate transport system permease protein PstC (TC 3.A.1.7.1) AND Phosphate transport ATP-binding protein PstB (TC 3.A.1.7.1) AND Phosphate transport system permease protein PstA (TC 3.A.1.7.1) AND Phosphate ABC transporter, periplasmic phosphate-binding protein PstS (TC 3.A.1.7.1)
Phosphate [inside] + H+ [inside] => Phosphate [outside] + H+ [outside] (rxn05312; conditional)
  requires: Probable low-affinity inorganic phosphate transporter OR Low-affinity inorganic phosphate transporter
PPi [inside] + H+ [inside] => PPi [outside] + H+ [outside] (rxn11268; conditional)
  requires: Probable low-affinity inorganic phosphate transporter OR Low-affinity inorganic phosphate transporter